L-histidine degradation into L-glutamate in Bacillus thuringiensis subsp. konkukian (strain 97-27)

Class: Amino-acid degradation

Sub-pathway: N-formimidoyl-L-glutamate from L-histidine
Step 1 of 3: Histidine ammonia-lyase, gene hutH (BT9727_3405), UniProt Q6HFE9, EC 4.3.1.3
  L-histidine = trans-urocanate + NH4(+) [RHEA:21232]
  Location: Cytoplasm
  Evidence for the pathway: by sequence model
Step 2 of 3: Urocanate hydratase, gene hutU (BT9727_3404), UniProt Q6HFF0, EC 4.2.1.49
  4-imidazolone-5-propanoate = trans-urocanate + H2O [RHEA:13101]
  Cofactors: NAD(+)
  Location: Cytoplasm
  Function: Catalyzes the conversion of urocanate to 4-imidazolone-5-propionate.
  Evidence for the pathway: by sequence model
Step 3 of 3: Imidazolonepropionase, gene hutI (BT9727_3403), UniProt Q6HFF1, EC 3.5.2.7
  4-imidazolone-5-propanoate + H2O = N-formimidoyl-L-glutamate [RHEA:23660]
  Cofactors: Zn(2+), Fe(3+)
  Location: Cytoplasm
  Evidence for the pathway: by sequence model
